One subsystem of OptFlux repository model iLB1027, a genome-scale metabolic model of an organism that the file does not name: 12 reactions and 10 genes.
The model file names no subsystems; reactions are grouped by the subsystem or pathway that their identifiers have in BiGG, VMH, KEGG or MetaCyc, so a group may be only a fragment of its pathway.

reaction | equation | compartment | EC | gene rule | PMID
Cysteine synthase, mitochondria | O-Acetyl-L-serine + Hydrogen sulfide => L-Cysteine + Acetate | mitochondrion | 2.5.1.47, 2.5.1.65 | G_304934 | -
methylthioadenosine nucleosidase - adenosylhomocysteine nucleosidase | 5'-Methylthioadenosine + H2O => Adenine + 5-Methylthio-D-ribose | mitochondrion | 3.2.2.16, 3.2.2.9 | G_304555 | -
Aminocyclopropanecarboxylate oxidase | 1-Aminocyclopropane-1-carboxylate + L-Ascorbate + Oxygen => CO2 + Dehydroascorbate + 2 H2O + Cyanide ion + Ethylene | cytoplasm | - | G_305979 | -
3-mercaptopyruvate sulfurtransferase | Cyanide ion + Mercaptopyruvate => Thiocyanate + Pyruvate | cytoplasm | 2.8.1.2 | G_310916 or G_306656 | -
3-mercaptopyruvate sulfurtransferase | Mercaptopyruvate + Cyanide ion => Thiocyanate + Pyruvate | mitochondrion | 2.8.1.2 | G_301977 | -
4-Methylthio-2-oxobutanoate reductase | 4-Methylthio-2-oxobutanoic acid + H+ + NADH <=> NAD+ + 2-hydroxy-4-methylthiobutyrate | cytoplasm | - | - | -
Dimethylsulfonio-2-hydroxybutyrate S-methyltransferase | 2-hydroxy-4-methylthiobutyrate + S-Adenosyl-L-methionine => S-Adenosyl-L-homocysteine + 4-dimethylsulfonio-2-hydroxybutanoate | cytoplasm | - | - | -
Dimethylsulfoniopropinoate synthase | 2 NAD+ + H2O + 4-dimethylsulfonio-2-hydroxybutanoate => CO2 + 2 H+ + 2 NADH + 3-(dimethylsulfonio)propanoate | cytoplasm | - | - | -
homoserine acetyltransferase | L-Homoserine + Acetyl-CoA <=> O-Acetyl-L-homoserine + CoA | mitochondrion | - | G_301159 | -
cystathionine beta-lyase | H2O + L-Cystathionine => NH4+ + Pyruvate + L-Homocysteine | mitochondrion | 4.4.1.8 | G_310744 | -
L-serine hydro-lyase (adding hydrogen sulfide, L-cysteine-forming) | H+ + Hydrogen sulfide + L-Serine => L-Cysteine + H2O | cytoplasm | - | G_301968 | -
Aminocyclopropanecarboxylate synthase | S-Adenosyl-L-methionine => 5'-Methylthioadenosine + 1-Aminocyclopropane-1-carboxylate + H+ | chloroplast | - | G_308927 | -

Subsystem: Amino acid metabolism: Cysteine and Methionine metabolism